XMP biosynthesis via de novo pathway in Pyrococcus abyssi (strain GE5 / Orsay)

Class: Purine metabolism

Sub-pathway: XMP from IMP
Step 1 of 1: Inosine-5'-monophosphate dehydrogenase, gene guaB (PYRAB16590), UniProt Q9UY49, EC 1.1.1.205
  IMP + NAD(+) + H2O = XMP + NADH + H(+) [RHEA:11708]
  Cofactors: K(+)
  Regulation: Mycophenolic acid (MPA) is a non-competitive inhibitor that prevents formation of the closed enzyme conformation by binding to the same site as the amobile flap. In contrast, mizoribine monophosphate (MZP) is a competitive inhibitor that induces the closed conformation. MPA is a potent inhibitor of mammalian IMPDHs but a poor inhibitor of the bacterial enzymes. MZP is a more potent inhibitor of bacterial IMPDH.
  Function: Catalyzes the conversion of inosine 5'-phosphate (IMP) to xanthosine 5'-phosphate (XMP), the first committed and rate-limiting step in the de novo synthesis of guanine nucleotides, and therefore plays an important role in the regulation of cell growth.
  Evidence for the pathway: by sequence model
